# Benign tumor of pancreas
Organism: Homo sapiens
Source: DisGeNet, disease

Members (13):
AKT2, APC, BRCA1, BRCA2, CDKN2A, EP300, KRAS, MAP2K4, RBBP8, RNF43, SMAD4, STK11, TP53